comP
Bacillus subtilis 168, DBTBS 4.1

Genes
Genes Synonyms Direction Genome position Function COG ID
comP
- 3253529..3255838 COG4585T

Operon evidence: Genome analysis
Reference: Oudega B, et al. (1997), Genbank Z93932

Promoters

No Data

Terminator

Terminator sequence Absolute position Position from stop codon Free energy [kcal/mol] Downstream of
GAAACGACTTGGCACAGGCCAAGTCTTTTTTATAAAATGG
     >>>>>>>>    <<<<<<<<
3253491..3253510
19..38
-15.4
comP
